ATP5 (SGD:S000002706)
GO-CAM causal activity model. Organism: Saccharomyces cerevisiae S288C.

Annotated activities:
- ATP5 acts in proton motive force-driven ATP synthesis [direct assay: PMID 20691145]
Other statements:
- ATP5 (contributes to proton-transporting ATP synthase activity, rotational mechanism) [mutant phenotype: PMID 7866306]
- ATP5 (located in mitochondrion) [high throughput direct assay: PMID 16823961]
- ATP5 (part of proton-transporting ATP synthase complex) [mutant phenotype: PMID 2146269]